Caption: In hypertension, TLRs expressed in the cell membrane or in the endosomes are activated by damage-associated molecular patterns (DAMPs) derived from the cellular damage and it triggers the downstream signaling pathway through the activation of adaptor molecules myeloid differentiation protein (MyD88) and TIR domain-containing adaptor protein inducing interferon-β (TRIF) to induce the activation of NF-κB, which will, ultimately, lead to the formation of proinflammatory cytokines and interferons.​
Paper: Vascular Stress Signaling in Hypertension. Stephanie M. Cicalese, et al. Circ Res. ;128(7):969-992. PMC8023761, F5
Pathway figure: Activation of TLRs pathway and their downstream targets
